TTC3 (Homo sapiens): relations recorded in PhosphoSitePlus

TTC3 has its phosphorylation controlled by AKT1 [PMID 20059950, 23749302, 27251275].